MNXR185770: soluble epoxide hydrolase

Reaction: (S)-styrene oxide (MNXM2034) + H2O (WATER) = (S)-styrene glycol (MNXM504793)
Mass and charge balanced.
EC numbers: 3.3.2.10 (soluble epoxide hydrolase); 3.3.2.8 (limonene-1,2-epoxide hydrolase); 3.3.2.9 (microsomal epoxide hydrolase)

The same reaction in each source database:
- MetaCyc RXN-18934: styrene oxide + H2O => (1S)-1-phenylethane-1,2-diol
- Rhea 80795: (S)-styrene oxide + H2O = (S)-styrene glycol
- SABIO-RK 15009: H2O + Styrene oxide = 1-Phenyl-1,2-ethanediol
- ModelSEED rxn44511: H2O + 2-Phenyloxirane = (1S)-1-phenylethane-1,2-diol
